A KEGG ortholog group

[Pathways]
ATP-dependent chromatin remodeling (map03082)

[Functional classification]
KEGG Orthology (KO) > Brite Hierarchies > Protein families: genetic information processing > Chromosome and associated proteins
Chromosome and associated proteins > Eukaryotic type > Chromatin remodeling factors > INO80 complex (yeast)

Name of this ortholog: Ino eighty subunit 4
KEGG ortholog K11678
Symbol: IES4

[Genes in model organisms]
Saccharomyces cerevisiae (budding yeast): IES4

[References]
Morrison AJ et al. Mec1/Tel1 phosphorylation of the INO80 chromatin remodeling complex influences DNA damage checkpoint responses. Cell 130:499-511 (2007) PMID:17693258
